Enzyme class EC 1.9.98.-: Oxidoreductases > Acting on a heme group of donors > With other, known, acceptors

Members:

- EC 1.9.98.1: Transferred entry: 1.16.2.1 (iron--cytochrome-c reductase)
